Possible Homo sapiens genes, matched automatically to the figure's text: DHFR, MTHFR, HLA-DRB1, BHMT, CBS, AHCY
Possible Mus musculus genes, matched automatically to the figure's text: Dhfr, Mthfr, thf, Bhmt, Cbs, Ahcy

Caption: Homocysteine metabolism is dependent on folate and methionine metabolism. Folic acid is reduced to dihydrofolate by the action of dihydrofolate reductase (DHFR), which together with dietary dihydrofolate is reduced further to tetrahydrofolate (THF), which enters the folate metabolic cycle. Alternatively, folate may enter the folate cycle as 5-methyltetrahydrofolate (5-MTHF), with folate cycle metabolism involved in the transfer of one-carbon units to generate thymidylate and purines for nucleotide biosynthesis. Methionine acts as the precursor for the ATP-dependent synthesis of the primary methyl donor S-adenosylmethionine (SAM) which through the action of methyltransferases transfer methyl groups to various acceptors (R-) resulting in the methylation of DNA, proteins and lipids, whilst generating S-adenosylhomocysteine (SAH). SAH is catabolized to homocysteine by S-adenosylhomocysteine hydrolase (AHCY). Homocysteine can be metabolised by three metabolic pathways. 1) Remethylation of homocysteine to methionine relies on 5-MTHF as methyl donor, catalysed by the vitamin B12-dependent action of methionine synthase (MS). THF is then re-cycled to form 5-MTHF, catalysed by methylenetetrahydrofolate reductase (MTHFR). 2) Betaine can be utilized as an alternative methyl donor to generate methionine and dimethylglycine (DMG), catalysed by betaine-homocysteine methyltransferase (BHMT). 3) Alternatively, homocysteine can enter the transsulphuration pathway being converted to cysteine through the action of cystathionine β-synthase (CβS).
Paper: Homocysteine Metabolism in Pregnancy and Developmental Impacts. Stephen W. D’Souza, et al. Front Cell Dev Biol. 2022;10:802285. PMC9280125, F1
Pathway figure: Homocysteine Metabolism in Pregnancy and Developmental Impacts
